Chlorpheniramine
Cavia porcellus, Comparative Toxicogenomics Database, MeSH D002744

Interactions in context:
- Chlorpheniramine inhibits the reaction [mizolastine binds to HRH1 protein] (PMID 7612054)
